Reaction: Baccatin III <=> Paclitaxel
KEGG reaction R06320

Equation
Baccatin III <=> Paclitaxel

Compounds
Paclitaxel (C07394, C47H51NO14)
Baccatin III (C11900, C31H38O11)

Substrate-product pairs
Paclitaxel / Baccatin III (RC00055)

Comment
unclear reaction
